an N-(1-deoxy-D-fructos-1-yl)amine (cpd45158) in ModelSEED biochemistry

formula C7H15NO5R, charge 1; SMILES *C[NH2+]CC(=O)[C@@H](O)[C@H](O)[C@H](O)CO

MetaCyc CPD-25244

Formed in:
- D-Glucose + Primary-Amines <=> H2O + an N-(1-deoxy-D-fructos-1-yl)amine (rxn57164)
Consumed in:
- H2O + O2 + an N-(1-deoxy-D-fructos-1-yl)amine <=> H2O2 + H+ + Aldehydes + (1-deoxy-D-fructos-1-yl)amine (rxn58701)
- H2O + O2 + an N-(1-deoxy-D-fructos-1-yl)amine <=> H2O2 + D-glucosone + Primary-Amines (rxn58738)
- O2 + an N-(1-deoxy-D-fructos-1-yl)amine <=> H2O2 + a 2-[(3S,4R,5R)-3,4,5,6-tetrahydroxy-2-oxohexylidene]amine (rxn59049)
- O2 + an N-(1-deoxy-D-fructos-1-yl)amine <=> H2O2 + an oxidized N-(1-deoxy-D-fructos-1-yl)amine (rxn59667)